Reaction class: C1y-C2y:*-*:C1x+C1z+C2y-C1x+C1z+C2y; C2y-C5x:*-*:C1z+C2y+O1a-C1z+C2y+O5x
KEGG reaction class RC01925 (atom-type changes at the reaction centre, the different atoms and the matched atoms)

## Substrate-product pairs
* 5a,11a-Dehydrotetracycline / Tetracycline

## Reactions
* Tetracycline + Coenzyme F420 <=> 5a,11a-Dehydrotetracycline + Reduced coenzyme F420 (R05459)

## Pathways
* Tetracycline biosynthesis (rn00253)
* Biosynthesis of type II polyketide products (rn01057)
* Metabolic pathways (rn01100)
* Biosynthesis of secondary metabolites (rn01110)

## Orthologs
* 5a,11a-dehydrotetracycline reductase [EC:1.3.98.4] (K21301)
